Serotonin metabolism
KEGG network element N01551, Homo sapiens
Type: Reference

## Definition
Trp -- TPH1/2 >> DDC -> Serotonin -- MAO -> 5-HIAL

## Steps
1. Trp (L-Tryptophan) is converted or moved to Serotonin by TPH1/2 (TPH1, TPH2), then DDC.
2. Serotonin is converted or moved to 5-HIAL (5-Hydroxyindoleacetaldehyde) by MAO (MAOA, MAOB).

## Metabolites
* L-Tryptophan (C00078)
* Serotonin (C00780)
* 5-Hydroxyindoleacetaldehyde (C05634)

## Genes
* TPH1; tryptophan hydroxylase 1 (GeneID 7166)
* TPH2; tryptophan hydroxylase 2 (GeneID 121278)
* DDC; dopa decarboxylase (GeneID 1644)
* MAOA; monoamine oxidase A (GeneID 4128)
* MAOB; monoamine oxidase B (GeneID 4129)

## Network maps
* Dopamine and serotonin metabolism (nt06028)
* Neuroactive ligand signaling (nt06544)

## Pathways
* Tryptophan metabolism (hsa00380)
* Serotonergic synapse (hsa04726)

## References
* Jonnakuty C and Gragnoli C. What do we know about serotonin? J Cell Physiol 217:301-6 (2008) doi:10.1002/jcp.21533
